Metabolic pathways (part 25 of 40)
KEGG reference pathway map01100

Further reactions:
- 2-Hydroxy-6-oxo-octa-2,4-dienoate <=> 3-Ethylcatechol. Reaction R05416: 3-Ethylcatechol + Oxygen <=> 2-Hydroxy-6-oxo-octa-2,4-dienoate + H+ [EC 1.13.11.-]. Catalysed by 2,3-dihydroxyethylbenzene 1,2-dioxygenase (etbC, K14751).
- 3-Ethylcatechol <=> cis-1,2-Dihydro-3-ethylcatechol. Reaction R05313: cis-1,2-Dihydro-3-ethylcatechol + NAD+ <=> 3-Ethylcatechol + NADH + H+ [EC 1.3.1.66]. Enzyme: cis-dihydroethylcatechol dehydrogenase.
- cis-1,2-Dihydro-3-ethylcatechol <=> Ethylbenzene. Reaction R05440: Ethylbenzene + Oxygen + NADH + H+ <=> cis-1,2-Dihydro-3-ethylcatechol + NAD+ [EC 1.14.12.-]. Catalysed by ethylbenzene dioxygenase subunit alpha (etbAa, K14748); ethylbenzene dioxygenase subunit beta (etbAb, K14749); ethylbenzene dioxygenase ferredoxin component (etbAc, K14750).
- Ethylbenzene <=> (S)-1-Phenylethanol. Reaction R05745: Ethylbenzene + H2O + Acceptor <=> (S)-1-Phenylethanol + Reduced acceptor [EC 1.17.99.2]. Catalysed by ethylbenzene hydroxylase subunit alpha (ebdA, K10700); ethylbenzene hydroxylase subunit beta (ebdB, K17048); ethylbenzene hydroxylase subunit gamma (ebdC, K17049).
- 2-Methylpropanoyl-CoA <=> 2-Methylprop-2-enoyl-CoA. Reaction R02661: 2-Methylpropanoyl-CoA + Acceptor <=> 2-Methylprop-2-enoyl-CoA + Reduced acceptor [EC 1.3.8.1, 1.3.8.5, 1.3.8.7, 1.3.99.-]. Catalysed by butyryl-CoA dehydrogenase (ACADS, bcd, K00248); acyl-CoA dehydrogenase (ACADM, acd, K00249); short-chain 2-methylacyl-CoA dehydrogenase (ACADSB, K09478); short-chain 2-methylacyl-CoA dehydrogenase (acdH, K11410); isobutyryl-CoA dehydrogenase (ACAD8, K11538).
- 2-Methylprop-2-enoyl-CoA <=> (S)-3-Hydroxyisobutyryl-CoA. Reaction R04224: 2-Methylprop-2-enoyl-CoA + H2O <=> (S)-3-Hydroxyisobutyryl-CoA [EC 4.2.1.17]. Catalysed by enoyl-CoA hydratase (paaF, echA, K01692); 3-hydroxyacyl-CoA dehydrogenase / enoyl-CoA hydratase / 3-hydroxybutyryl-CoA epimerase (fadJ, K01782); 3-hydroxyacyl-CoA dehydrogenase / enoyl-CoA hydratase / 3-hydroxybutyryl-CoA epimerase / enoyl-CoA isomerase (fadB, K01825); enoyl-CoA hydratase (ECHS1, K07511); enoyl-CoA hydratase / 3-hydroxyacyl-CoA dehydrogenase / 3,2-trans-enoyl-CoA isomerase (EHHADH, K07514); enoyl-CoA hydratase / long-chain 3-hydroxyacyl-CoA dehydrogenase (HADHA, K07515).
- (S)-3-Hydroxyisobutyryl-CoA <=> (S)-3-Hydroxyisobutyrate. Reaction R05064: (S)-3-Hydroxyisobutyryl-CoA + H2O <=> CoA + (S)-3-Hydroxyisobutyrate [EC 3.1.2.4]. Catalysed by 3-hydroxyisobutyryl-CoA hydrolase (HIBCH, K05605).
- (S)-3-Hydroxyisobutyrate <=> (S)-Methylmalonate semialdehyde. Reaction R05066: (S)-3-Hydroxyisobutyrate + NAD+ <=> (S)-Methylmalonate semialdehyde + NADH + H+ [EC 1.1.1.31, 1.1.1.35]. Catalysed by 3-hydroxyisobutyrate dehydrogenase (HIBADH, mmsB, K00020); 3-hydroxyisobutyrate/3-hydroxypropionate dehydrogenase (HPD1, K23146).
- (S)-Methylmalonate semialdehyde <=> Propanoyl-CoA. Reaction R00935: (S)-Methylmalonate semialdehyde + CoA + NAD+ <=> Propanoyl-CoA + CO2 + NADH + H+ [EC 1.2.1.27]. Catalysed by malonate-semialdehyde dehydrogenase (acetylating) / methylmalonate-semialdehyde dehydrogenase (mmsA, iolA, K00140).
- (S)-Methylmalonate semialdehyde <=> (R)-Methylmalonyl-CoA. Reaction R03381: (S)-Methylmalonate semialdehyde + CoA + NAD+ <=> (R)-Methylmalonyl-CoA + NADH + H+ [EC 1.2.1.-].
- (S)-Methylmalonate semialdehyde <=> Methylmalonate. Reaction R03869: (S)-Methylmalonate semialdehyde + NAD+ + H2O <=> Methylmalonate + NADH + H+ [EC 1.2.1.3]. Catalysed by aldehyde dehydrogenase (NAD+) (ALDH, K00128); aldehyde dehydrogenase family 9 member A1 (ALDH9A1, K00149); aldehyde dehydrogenase family 7 member A1 (ALDH7A1, K14085).
- (S)-Methylmalonate semialdehyde <=> Methylmalonate. Reaction R03871: Methylmalonate + Hydrogen peroxide <=> (S)-Methylmalonate semialdehyde + Oxygen + H2O [EC 1.2.3.1]. Catalysed by aldehyde oxidase (AOX, K00157).
- (S)-Methylmalonate semialdehyde <=> Methylmalonate. Reaction R03872: Methylmalonate <=> (S)-Methylmalonate semialdehyde.
- (S)-Methylmalonate semialdehyde <=> L-3-Aminoisobutanoate. Reaction R04187: L-Alanine + (S)-Methylmalonate semialdehyde <=> Pyruvate + L-3-Aminoisobutanoate [EC 2.6.1.18]. Catalysed by beta-alanine--pyruvate transaminase (K00822).
- (S)-Methylmalonate semialdehyde <=> L-3-Aminoisobutanoate. Reaction R04188: L-3-Aminoisobutanoate + 2-Oxoglutarate <=> (S)-Methylmalonate semialdehyde + L-Glutamate [EC 2.6.1.22]. Catalysed by 4-aminobutyrate aminotransferase / (S)-3-amino-2-methylpropionate transaminase / 5-aminovalerate transaminase (gabT, K07250); 4-aminobutyrate aminotransferase / (S)-3-amino-2-methylpropionate transaminase (ABAT, K13524).
- 2-Methylpropanoyl-CoA <=> [Dihydrolipoyllysine-residue (2-methylpropanoyl)transferase] S-(2-methylpropanoyl)dihydrolipoyllysine. Reaction R02662: 2-Methylpropanoyl-CoA + Enzyme N6-(dihydrolipoyl)lysine <=> CoA + [Dihydrolipoyllysine-residue (2-methylpropanoyl)transferase] S-(2-methylpropanoyl)dihydrolipoyllysine [EC 2.3.1.168]. Catalysed by 2-oxoisovalerate dehydrogenase E2 component (dihydrolipoyl transacylase) (DBT, bkdB, K09699).
- 2-Methylpropanoyl-CoA <=> 8-Methyl-6-nonenoic acid. Reaction R09090: 2-Methylpropanoyl-CoA + 3 Malonyl-CoA <=> 8-Methyl-6-nonenoic acid.
- Reaction R12628: 8-Methyl-6-nonenoic acid <=> (6E)-8-Methylnon-6-enoyl-CoA.
- (6E)-8-Methylnon-6-enoyl-CoA + Vanillylamine <=> Capsaicin. Reaction R12626: (6E)-8-Methylnon-6-enoyl-CoA + Vanillylamine <=> Capsaicin + CoA [EC 2.3.2.35]. Catalysed by capsaicin synthase (CS, K24277).
- Reaction R05853: Stemmadenine <=> Tabersonine.
- Reaction R05860: Vinblastine <=> Vincristine.
- (9Z,12Z,15Z)-Octadecatrienoic acid <=> Phosphatidylcholine. Reaction R07859: Phosphatidylcholine + H2O <=> 1-Acyl-sn-glycero-3-phosphocholine + (9Z,12Z,15Z)-Octadecatrienoic acid [EC 3.1.1.4]. Catalysed by secretory phospholipase A2 (PLA2G, SPLA2, K01047); phospholipase A1/A2 (pldA, K01058); phospholipase B1, membrane-associated (PLB1, PLB, K14621); TAG lipase / steryl ester hydrolase / phospholipase A2 / LPA acyltransferase (TGL4, K14674); cytosolic phospholipase A2 (PLA2G4, CPLA2, K16342); calcium-independent phospholipase A2 (PLA2G6, IPLA2, K16343); HRAS-like suppressor 3 (PLA2G16, K16817).
- Phosphatidylcholine <=> Phosphatidate. Reaction R01310: Phosphatidylcholine + H2O <=> Phosphatidate + Choline [EC 3.1.4.4]. Catalysed by phospholipase D1/2 (PLD1_2, K01115); phospholipase D3/4 (PLD3_4, K16860); phospholipase D (pld, K17717).
- Phosphatidylcholine <=> Phosphatidylserine. Reaction R07377: Phosphatidylcholine + L-Serine <=> Phosphatidylserine + Choline. Catalysed by phosphatidylserine synthase 1 (PTDSS1, K08729).
- (9Z,12Z,15Z)-Octadecatrienoic acid <=> Phosphatidylcholine. Reaction R07860: Phosphatidylcholine + H2O <=> 2-Acyl-sn-glycero-3-phosphocholine + (9Z,12Z,15Z)-Octadecatrienoic acid [EC 3.1.1.32]. Catalysed by phospholipase A1/A2 (pldA, K01058); cGAMP-activated phospholipase (capV, K06900); HRAS-like suppressor 3 (PLA2G16, K16817); phospholipase A1 (DAD1, K16818); phospholipase A1 (LCAT3, K22389).
- Dolichyl phosphate <=> Dolichyl beta-D-glucosyl phosphate. Reaction R01006: Dolichyl beta-D-glucosyl phosphate + H2O <=> Dolichyl phosphate + D-Glucose [EC 3.1.4.48]. Enzyme: dolichylphosphate-glucose phosphodiesterase.
- L-Phenylalanine <=> D-Phenylalanine. Reaction R00686: ATP + L-Phenylalanine + H2O <=> AMP + Diphosphate + D-Phenylalanine [EC 5.1.1.11]. Enzyme: phenylalanine racemase (ATP-hydrolysing).
- D-Phenylalanine <=> Phenylpyruvate. Reaction R01374: D-Phenylalanine + H2O + Quinone <=> Phenylpyruvate + Ammonia + Hydroquinone [EC 1.4.5.1]. Catalysed by D-amino-acid dehydrogenase (dadA, K00285).
- Phenylpyruvate <=> 2-Hydroxyphenylacetate. Reaction R01372: Phenylpyruvate + Oxygen <=> 2-Hydroxyphenylacetate + CO2 [EC 1.13.11.27]. Catalysed by 4-hydroxyphenylpyruvate dioxygenase (HPD, hppD, K00457).
- Phenylpyruvate <=> Phenylacetaldehyde. Reaction R01377: Phenylpyruvate <=> Phenylacetaldehyde + CO2 [EC 4.1.1.43, 4.1.1.-]. Catalysed by phenylpyruvate decarboxylase (ARO10, K12732).
- Reaction R01378: Phenylpyruvate <=> 2-Hydroxy-3-phenylpropenoate [EC 5.3.2.1]. Catalysed by phenylpyruvate tautomerase (MIF, K07253).
- Phenylpyruvate <=> 2-Benzylmalic acid. Reaction R10500: Phenylpyruvate + Acetyl-CoA + H2O <=> 2-Benzylmalic acid + CoA [EC 2.3.3.-]. Catalysed by benzylmalate synthase (hphA, K17748).
- Reaction R10501: 2-Benzylmalic acid <=> 3-Benzylmalic acid [EC 4.2.1.-]. Catalysed by 3-benzylmalate isomerase (hphCD, K17749).
- 3-Benzylmalic acid <=> 2-Oxo-4-phenylbutyric acid. Reaction R10502: 3-Benzylmalic acid + NAD+ <=> 2-Oxo-4-phenylbutyric acid + CO2 + NADH + H+ [EC 1.1.1.-]. Catalysed by 3-benzylmalate dehydrogenase (hphB, K17750).
- 2-Oxo-4-phenylbutyric acid <=> L-Homophenylalanine. Reaction R10503: 2-Oxo-4-phenylbutyric acid + L-Amino acid <=> L-Homophenylalanine + 2-Oxo acid [EC 2.6.1.-].
- D-Phenylalanine <=> Phenylpyruvate. Reaction R01582: D-Phenylalanine + 2-Oxoglutarate <=> Phenylpyruvate + D-Glutamate [EC 2.6.1.21]. Catalysed by D-alanine transaminase (dat, K00824).
- D-Phenylalanine <=> N-Acetyl-D-phenylalanine. Reaction R03903: Acetyl-CoA + D-Phenylalanine <=> CoA + N-Acetyl-D-phenylalanine [EC 2.3.1.36]. Catalysed by D-amino-acid N-acetyltransferase (HPA3, K18852).
- L-Phenylalanine <=> Phenylpyruvate. Reaction R00688: L-Phenylalanine + H2O + NAD+ <=> Phenylpyruvate + Ammonia + NADH + H+ [EC 1.4.1.20]. Catalysed by phenylalanine dehydrogenase (pdh, K00270).
- L-Phenylalanine <=> Phenylpyruvate. Reaction R00689: L-Phenylalanine + H2O + Oxygen <=> Phenylpyruvate + Ammonia + Hydrogen peroxide [EC 1.4.3.2]. Catalysed by L-amino-acid oxidase (IL4I1, K03334).
- L-Phenylalanine <=> 2-Phenylacetamide. Reaction R00690: L-Phenylalanine + Oxygen <=> 2-Phenylacetamide + CO2 + H2O [EC 1.13.12.9]. Catalysed by phenylalanine 2-monooxygenase (pao, K21795).
- 2-Phenylacetamide <=> Phenylacetic acid. Reaction R02540: 2-Phenylacetamide + H2O <=> Phenylacetic acid + Ammonia [EC 3.5.1.4]. Catalysed by amidase (amiE, K01426).
- Phenylacetic acid <=> Phenylacetaldehyde. Reaction R02536: Phenylacetaldehyde + NAD+ + H2O <=> Phenylacetic acid + NADH + H+ [EC 1.2.1.39, 1.2.1.5]. Catalysed by aldehyde dehydrogenase (NAD(P)+) (ALDH3, K00129); phenylacetaldehyde dehydrogenase (feaB, tynC, K00146).
- Phenylacetic acid <=> Phenylacetaldehyde. Reaction R02537: Phenylacetaldehyde + NADP+ + H2O <=> Phenylacetic acid + NADPH + H+ [EC 1.2.1.5]. Catalysed by aldehyde dehydrogenase (NAD(P)+) (ALDH3, K00129).
- Phenylacetic acid <=> Homogentisate. Reaction R05450: 2-Hydroxyphenylacetate + Oxygen + NADH + H+ <=> Homogentisate + NAD+ + H2O [EC 1.14.13.-].
- Homogentisate <=> Gentisate aldehyde. Reaction R02518: Homogentisate + Oxygen + NADPH <=> Gentisate aldehyde + CO2 + NADP+ + H+ + H2O [EC 4.1.1.-].
- Gentisate aldehyde <=> 2,5-Dihydroxybenzoate. Reaction R02655: Gentisate aldehyde + NAD+ + H2O <=> 2,5-Dihydroxybenzoate + NADH + H+ [EC 1.2.1.29]. Enzyme: aryl-aldehyde dehydrogenase.
- 2,5-Dihydroxybenzoate <=> Hydroquinone. Reaction R02489: 2,5-Dihydroxybenzoate <=> Hydroquinone + CO2 [EC 4.1.1.62]. Enzyme: gentisate decarboxylase.
- Hydroquinone <=> Benzene-1,2,4-triol. Reaction R06851: Hydroquinone + NADPH + H+ + Oxygen <=> Benzene-1,2,4-triol + NADP+ + H2O [EC 1.14.13.-].
- Benzene-1,2,4-triol <=> 2-Maleylacetate. Reaction R03891: Benzene-1,2,4-triol + Oxygen <=> 2-Maleylacetate [EC 1.13.11.37]. Catalysed by hydroxyquinol 1,2-dioxygenase (chqB, K04098).
- Reaction R03892: 2-Maleylacetate <=> 3-Hydroxy-cis,cis-muconate.
- Benzene-1,2,4-triol <=> 3-Hydroxy-cis,cis-muconate. Reaction R04061: Benzene-1,2,4-triol + Oxygen <=> 3-Hydroxy-cis,cis-muconate [EC 1.13.11.37]. Catalysed by hydroxyquinol 1,2-dioxygenase (chqB, K04098).
- Hydroquinone <=> 4-Hydroxyphenyl acetate. Reaction R06893: 4-Hydroxyphenyl acetate + H2O <=> Hydroquinone + Acetate [EC 3.1.1.2]. Enzyme: arylesterase.
- 2,5-Dihydroxybenzoate <=> Maleylpyruvate. Reaction R02656: 2,5-Dihydroxybenzoate + Oxygen <=> Maleylpyruvate [EC 1.13.11.4]. Catalysed by gentisate 1,2-dioxygenase (K00450).
- Reaction R03868: Maleylpyruvate <=> 3-Fumarylpyruvate [EC 5.2.1.2, 5.2.1.4]. Catalysed by maleylpyruvate isomerase (nagL, K01801); maleylpyruvate isomerase (K16163).
- 3-Fumarylpyruvate <=> Fumarate + Pyruvate. Reaction R01085: 3-Fumarylpyruvate + H2O <=> Fumarate + Pyruvate [EC 3.7.1.20, 3.7.1.5]. Catalysed by acylpyruvate hydrolase (FAHD1, K01557); acylpyruvate hydrolase (K16164); fumarylpyruvate hydrolase (nagK, K16165).
- Maleylpyruvate <=> Maleic acid. Reaction R11257: Maleylpyruvate + H2O <=> Maleic acid + Pyruvate [EC 3.7.1.23]. Catalysed by maleylpyruvate hydrolase (hbzF, K20758).
- Gentisate aldehyde <=> 2,5-Dihydroxybenzoate. Reaction R02657: 2,5-Dihydroxybenzoate + Hydrogen peroxide <=> Gentisate aldehyde + Oxygen + H2O [EC 1.2.3.1]. Catalysed by aldehyde oxidase (AOX, K00157).
- Homogentisate <=> Gentisate aldehyde. Reaction R02520: Homogentisate + Oxygen <=> Gentisate aldehyde + CO2 + H2O [EC 1.13.12.-].
- Phenylacetic acid <=> 2-Hydroxyphenylacetate. Reaction R05487: Phenylacetic acid + [Reduced NADPH---hemoprotein reductase] + Oxygen <=> 2-Hydroxyphenylacetate + [Oxidized NADPH---hemoprotein reductase] + H2O [EC 1.14.14.54]. Catalysed by phenylacetate 2-hydroxylase (PHAA, PHACA, K10437).
- L-Phenylalanine <=> Phenylpyruvate. Reaction R00692: L-Phenylalanine + Pyruvate <=> Phenylpyruvate + L-Alanine [EC 2.6.1.58]. Catalysed by aromatic amino acid aminotransferase II (ARO9, K05821).
- L-Phenylalanine <=> N-Acetyl-L-phenylalanine. Reaction R00693: Acetyl-CoA + L-Phenylalanine <=> CoA + N-Acetyl-L-phenylalanine [EC 2.3.1.53]. Catalysed by L-phenylalanine/L-methionine N-acetyltransferase (aaaT, K03825).
- L-Phenylalanine <=> 2-Phenylacetamide. Reaction R00698: L-Phenylalanine + Oxygen <=> 2-Phenylacetamide + CO2 [EC 1.11.1.21]. Catalysed by catalase-peroxidase (katG, K03782).
- L-Phenylalanine <=> Phenethylamine. Reaction R00699: L-Phenylalanine <=> Phenethylamine + CO2 [EC 4.1.1.28, 4.1.1.53]. Catalysed by aromatic-L-amino-acid/L-tryptophan decarboxylase (DDC, TDC, K01593); phenylalanine decarboxylase (AADC, K22427).
- Phenethylamine <=> Phenylacetaldehyde. Reaction R02612: Phenethylamine + H2O + Acceptor <=> Phenylacetaldehyde + Ammonia + Reduced acceptor [EC 1.4.9.2]. Catalysed by aralkylamine dehydrogenase light chain (aauA, K13371); aralkylamine dehydrogenase heavy chain (aauB, K13372).
- L-Phenylalanine <=> L-Tyrosine. Reaction R01795: Tetrahydrobiopterin + L-Phenylalanine + Oxygen <=> Dihydrobiopterin + L-Tyrosine + H2O [EC 1.14.16.1]. Catalysed by phenylalanine-4-hydroxylase (phhA, PAH, K00500).
- L-Tyrosine + 3,4-Dihydroxy-L-phenylalanine <=> Dopaquinone. Reaction R02078: 3,4-Dihydroxy-L-phenylalanine + L-Tyrosine + Oxygen <=> Dopaquinone + 3,4-Dihydroxy-L-phenylalanine + H2O [EC 1.10.3.1, 1.14.18.1]. Catalysed by polyphenol oxidase (K00422); tyrosinase (TYR, K00505).
- Reaction R02962: Dopaquinone <=> 2-Carboxy-2,3-dihydro-5,6-dihydroxyindole. Non-enzymatic.
- L-Tyrosine <=> L-Tyrosyl-[pcp]. Reaction R06751: L-Tyrosine + Peptidyl-carrier protein + ATP <=> L-Tyrosyl-[pcp] + AMP + Diphosphate. Catalysed by novobiocin biosynthesis protein NovH (novH, K12701).
- L-Tyrosyl-[pcp] <=> beta-Hydroxy-L-tyrosyl-[pcp]. Reaction R06752: L-Tyrosyl-[pcp] + Oxygen <=> beta-Hydroxy-L-tyrosyl-[pcp] + H2O. Catalysed by novobiocin biosynthesis protein NovI (novI, CYP163A, K12702).
- Reaction R06753: beta-Hydroxy-L-tyrosyl-[pcp] <=> beta-Keto-L-tyrosyl-[pcp]. Catalysed by novobiocin biosynthesis protein NovJ (novJ, K12703); novobiocin biosynthesis protein NovK (novK, K12704).
- Reaction R06764: beta-Keto-L-tyrosyl-[pcp] <=> 2-Hydroxy-beta-keto-L-tyrosyl-[pcp].
- Reaction R06765: 2-Hydroxy-beta-keto-L-tyrosyl-[pcp] <=> 3-Amino-4,7-dihydroxycoumarin.
- 3-Amino-4,7-dihydroxycoumarin <=> 8-Demethylnovobiocic acid. Reaction R10453: ATP + 3-Dimethylallyl-4-hydroxybenzoate + 3-Amino-4,7-dihydroxycoumarin <=> AMP + Diphosphate + 8-Demethylnovobiocic acid [EC 6.3.1.15]. Catalysed by 8-demethylnovobiocic acid synthase (novL, cloL, K12709).
- 8-Demethylnovobiocic acid <=> Novobiocic acid. Reaction R10454: S-Adenosyl-L-methionine + 8-Demethylnovobiocic acid <=> S-Adenosyl-L-homocysteine + Novobiocic acid [EC 2.1.1.284]. Catalysed by 8-demethylnovobiocic acid C8-methyltransferase (novO, couO, K12705).
- Novobiocic acid <=> Demethyldecarbamoylnovobiocin. Reaction R06770: Novobiocic acid + dTDP-5-dimethyl-L-lyxose <=> Demethyldecarbamoylnovobiocin + dTDP [EC 2.4.1.302]. Catalysed by L-demethylnoviosyl transferase (novM, cloM, K12711).
- Demethyldecarbamoylnovobiocin <=> Decarbamoylnovobiocin. Reaction R06771: Demethyldecarbamoylnovobiocin + S-Adenosyl-L-methionine <=> Decarbamoylnovobiocin + S-Adenosyl-L-homocysteine [EC 2.1.1.285]. Catalysed by demethyldecarbamoylnovobiocin O-methyltransferase (novP, cloP, K12712).
- Decarbamoylnovobiocin <=> Novobiocin. Reaction R06772: Decarbamoylnovobiocin + Carbamoyl phosphate <=> Novobiocin + Orthophosphate [EC 2.1.3.12]. Catalysed by decarbamoylnovobiocin carbamoyltransferase (novN, K12713).
- L-Tyrosine <=> 3-(4-Hydroxyphenyl)pyruvate. Reaction R09254: L-Tyrosine + Pyruvate <=> 3-(4-Hydroxyphenyl)pyruvate + L-Alanine [EC 2.6.1.58]. Catalysed by aromatic amino acid aminotransferase II (ARO9, K05821).
- Reaction R03342: 3-(4-Hydroxyphenyl)pyruvate <=> 2-Hydroxy-3-(4-hydroxyphenyl)propenoate [EC 5.3.2.1]. Catalysed by phenylpyruvate tautomerase (MIF, K07253).
- 3-(4-Hydroxyphenyl)pyruvate <=> (S)-4-Hydroxymandelate. Reaction R06632: 3-(4-Hydroxyphenyl)pyruvate + Oxygen <=> (S)-4-Hydroxymandelate + CO2 [EC 1.13.11.46]. Catalysed by 4-hydroxymandelate synthase (hmaS, nocF, K16421).
- (S)-4-Hydroxymandelate <=> 4-Hydroxyphenylglyoxylate. Reaction R06633: (S)-4-Hydroxymandelate + Oxygen <=> 4-Hydroxyphenylglyoxylate + Hydrogen peroxide [EC 1.1.3.46]. Catalysed by 4-hydroxymandelate oxidase (hmo, nocN, K16422).
- 4-Hydroxyphenylglyoxylate <=> L-4-Hydroxyphenylglycine. Reaction R06626: 4-Hydroxyphenylglyoxylate + L-Tyrosine <=> L-4-Hydroxyphenylglycine + 3-(4-Hydroxyphenyl)pyruvate [EC 2.6.1.103]. Catalysed by (S)-3,5-dihydroxyphenylglycine transaminase (hpgT, nocG, K16423).
- L-Tyrosine <=> 3-(4-Hydroxyphenyl)pyruvate. Reaction R09830: L-Tyrosine + H2O + NAD+ <=> 3-(4-Hydroxyphenyl)pyruvate + Ammonia + NADH + H+ [EC 1.4.1.20]. Catalysed by phenylalanine dehydrogenase (pdh, K00270).
- L-Tyrosine <=> 4-Hydroxyphenylacetaldehyde. Reaction R11917: L-Tyrosine + Oxygen + H2O <=> 4-Hydroxyphenylacetaldehyde + CO2 + Ammonia + Hydrogen peroxide [EC 4.1.1.108]. Catalysed by 4-hydroxyphenylacetaldehyde synthase (TYRDC-2, K22327).
- 4-Hydroxyphenylacetaldehyde <=> 4-Hydroxyphenylacetate. Reaction R02695: 4-Hydroxyphenylacetaldehyde + NAD+ + H2O <=> 4-Hydroxyphenylacetate + NADH + H+ [EC 1.2.1.29, 1.2.1.39, 1.2.1.5, 1.2.1.53]. Catalysed by aldehyde dehydrogenase (NAD(P)+) (ALDH3, K00129); phenylacetaldehyde dehydrogenase (feaB, tynC, K00146).
- 4-Hydroxyphenylacetate <=> 3,4-Dihydroxyphenylacetate. Reaction R02698: 4-Hydroxyphenylacetate + Oxygen + NADH + H+ <=> 3,4-Dihydroxyphenylacetate + NAD+ + H2O [EC 1.14.14.9]. Catalysed by 4-hydroxyphenylacetate 3-monooxygenase (hpaB, K00483); flavin reductase (NADH) (hpaC, K00484); anthranilate 3-monooxygenase (FAD) / 4-hydroxyphenylacetate 3-monooxygenase (K16901); FAD reductase [NAD(P)H] (K16902); 4-hydroxyphenylacetate 3-hydroxylase, reductase component (C1-hpah, K23470); 4-hydroxyphenylacetate 3-monooxygenase (C2-hpah, K23492).
- 4-Hydroxyphenylacetaldehyde <=> 4-Hydroxyphenylacetate. Reaction R02697: 4-Hydroxyphenylacetaldehyde + NADP+ + H2O <=> 4-Hydroxyphenylacetate + NADPH + H+ [EC 1.2.1.5]. Catalysed by aldehyde dehydrogenase (NAD(P)+) (ALDH3, K00129).
- L-Phenylalanine <=> N-Hydroxy-L-phenylalanine. Reaction R09579: L-Phenylalanine + Oxygen + [Reduced NADPH---hemoprotein reductase] <=> N-Hydroxy-L-phenylalanine + [Oxidized NADPH---hemoprotein reductase] + H2O [EC 1.14.14.40]. Catalysed by phenylalanine N-monooxygenase (CYP79A2, K12153).
- N-Hydroxy-L-phenylalanine <=> N,N-Dihydroxy-L-phenylalanine. Reaction R09580: N-Hydroxy-L-phenylalanine + Oxygen + [Reduced NADPH---hemoprotein reductase] <=> N,N-Dihydroxy-L-phenylalanine + [Oxidized NADPH---hemoprotein reductase] + H2O [EC 1.14.14.40]. Catalysed by phenylalanine N-monooxygenase (CYP79A2, K12153).
- N,N-Dihydroxy-L-phenylalanine <=> (E)-Phenylacetaldoxime. Reaction R09581: N,N-Dihydroxy-L-phenylalanine <=> (E)-Phenylacetaldoxime + CO2 + H2O [EC 1.14.14.40]. Catalysed by phenylalanine N-monooxygenase (CYP79A2, K12153).
- Reaction R10041: (E)-Phenylacetaldoxime <=> (Z)-Phenylacetaldehyde oxime [EC 1.14.14.44]. Catalysed by phenylacetaldehyde oxime monooxygenase (CYP71AN24, K00495).
- (Z)-Phenylacetaldehyde oxime <=> Phenylacetonitrile. Reaction R07638: (Z)-Phenylacetaldehyde oxime <=> Phenylacetonitrile + H2O [EC 1.14.14.44, 4.8.1.4]. Catalysed by phenylacetaldehyde oxime monooxygenase (CYP71AN24, K00495); phenylacetaldoxime dehydratase (oxdB, K10566).
- Phenylacetonitrile <=> Mandelonitrile. Reaction R11733: Phenylacetonitrile + [Reduced NADPH---hemoprotein reductase] + Oxygen <=> Mandelonitrile + [Oxidized NADPH---hemoprotein reductase] + H2O [EC 1.14.14.44, 1.14.14.77]. Catalysed by phenylacetaldehyde oxime monooxygenase (CYP71AN24, K00495).
- Mandelonitrile <=> Hydrogen cyanide. Reaction R01767: Mandelonitrile <=> Hydrogen cyanide + Benzaldehyde [EC 4.1.2.10]. Catalysed by (R)-mandelonitrile lyase (MDL3, K08248); (R)-mandelonitrile lyase (HNL, K20802).
- Mandelonitrile <=> Prunasin. Reaction R02558: Prunasin + H2O <=> Mandelonitrile + D-Glucose [EC 3.2.1.118, 3.2.1.21]. Catalysed by beta-glucosidase (K01188); beta-glucosidase (bglX, K05349); beta-glucosidase (bglB, K05350); prunasin beta-glucosidase (PH, K13032).
- Prunasin <=> Amygdalin. Reaction R02985: Prunasin + D-Glucose <=> Amygdalin + H2O [EC 3.2.1.117, 3.2.1.21]. Catalysed by beta-glucosidase (K01188); beta-glucosidase (bglX, K05349); beta-glucosidase (bglB, K05350); amygdalin beta-glucosidase (AH, K13031).
- Mandelonitrile <=> Prunasin. Reaction R10638: Mandelonitrile + UDP-glucose <=> Prunasin + UDP [EC 2.4.1.354]. Catalysed by (R)-mandelonitrile beta-glucosyltransferase (UGT85A19, K22706).
- L-Phenylalanine <=> Phenylacetaldehyde. Reaction R11918: L-Phenylalanine + Oxygen + H2O <=> Phenylacetaldehyde + CO2 + Ammonia + Hydrogen peroxide [EC 4.1.1.109]. Catalysed by phenylacetaldehyde synthase (PAAS, K22328).
- trans-Cinnamate <=> trans-2-Hydroxycinnamate. Reaction R02254: trans-Cinnamate + Oxygen + NADPH + H+ <=> trans-2-Hydroxycinnamate + NADP+ + H2O [EC 1.14.13.14]. Enzyme: trans-cinnamate 2-monooxygenase.
- Reaction R07826: 4-Coumarate <=> Caffeate [EC 1.14.13.-].
- Caffeate <=> Caffeoyl-CoA. Reaction R01943: ATP + Caffeate + CoA <=> AMP + Diphosphate + Caffeoyl-CoA [EC 6.2.1.12]. Catalysed by 4-coumarate--CoA ligase (K01904).
- Caffeoyl-CoA <=> Eriodictyol chalcone. Reaction R07988: Caffeoyl-CoA + 3 Malonyl-CoA <=> Eriodictyol chalcone + 4 CoA + 3 CO2 [EC 2.3.1.74]. Catalysed by chalcone synthase (CHS, K00660).
- Reaction R07991: Eriodictyol chalcone <=> Eriodictyol.
- Eriodictyol <=> Taxifolin. Reaction R03640: Eriodictyol + 2-Oxoglutarate + Oxygen <=> Taxifolin + Succinate + CO2 [EC 1.14.11.9]. Catalysed by naringenin 3-dioxygenase (F3H, K00475).
- Taxifolin <=> Quercetin. Reaction R02160: Taxifolin + 2-Oxoglutarate + Oxygen <=> Quercetin + Succinate + CO2 + H2O [EC 1.14.20.6]. Catalysed by flavonol synthase (FLS, K05278).
- Quercetin <=> Isoquercitrin. Reaction R02158: UDP-glucose + Quercetin <=> UDP + Isoquercitrin [EC 2.4.1.91]. Catalysed by flavonol 3-O-glucosyltransferase (K10757).
- Isoquercitrin <=> Rutin. Reaction R04900: Isoquercitrin + UDP-L-rhamnose <=> Rutin + UDP [EC 2.4.1.159]. Catalysed by flavonol-3-O-glucoside L-rhamnosyltransferase (FG2, K22772).
- Isoquercitrin <=> Rutin. Reaction R13063: Rutin + H2O <=> Isoquercitrin + beta-L-Rhamnose [EC 3.2.1.40]. Catalysed by alpha-L-rhamnosidase (ramA, K05989).
- Quercetin <=> Isoquercitrin. Reaction R13065: Isoquercitrin + H2O <=> Quercetin + beta-D-Glucose [EC 3.2.1.21]. Catalysed by beta-glucosidase (bglX, K05349); beta-glucosidase (bglB, K05350).
- Taxifolin <=> Dihydrokaempferol. Reaction R03124: Dihydrokaempferol + [Reduced NADPH---hemoprotein reductase] + Oxygen <=> Taxifolin + [Oxidized NADPH---hemoprotein reductase] + H2O [EC 1.14.14.81, 1.14.14.82]. Catalysed by flavonoid 3'-monooxygenase (CYP75B1, K05280).
- Dihydrokaempferol <=> cis-3,4-Leucopelargonidin. Reaction R06540: cis-3,4-Leucopelargonidin + 2-Oxoglutarate + Oxygen <=> Dihydrokaempferol + Succinate + CO2 + H2O [EC 1.14.20.4]. Catalysed by anthocyanidin synthase (ANS, K05277).
- Reaction R13084: Dihydrokaempferol <=> Maesopsin. Catalysed by chalcone isomerase (chi, K26177).
- Reaction R13086: Maesopsin <=> 4-Hydroxyphenylacetate + Phloroglucinol.
- Taxifolin <=> Quercetin. Reaction R13067: Quercetin <=> Taxifolin. Catalysed by flavone/flavonol reductase (flr, K26176).
- Reaction R13083: Taxifolin <=> Alphitonin. Catalysed by chalcone isomerase (chi, K26177).
- Links Alphitonin and 3,4-Dihydroxyphenylacetate + Phloroglucinol. Reaction R13085: Alphitonin + 2 H2O <=> 3,4-Dihydroxyphenylacetate + Phloroglucinol + CO2 + 2 H+.
- Caffeate <=> Ferulate. Reaction R03366: S-Adenosyl-L-methionine + Caffeate <=> S-Adenosyl-L-homocysteine + Ferulate [EC 2.1.1.68]. Catalysed by caffeic acid 3-O-methyltransferase / acetylserotonin O-methyltransferase / flavone 3'-O-methyltransferase (COMT, K13066).
- Ferulate <=> Feruloyl-CoA. Reaction R02194: ATP + Ferulate + CoA <=> AMP + Diphosphate + Feruloyl-CoA [EC 6.2.1.12]. Catalysed by 4-coumarate--CoA ligase (K01904).
- Feruloyl-CoA <=> 4-Hydroxy-3-methoxyphenyl-beta-hydroxypropanoyl-CoA. Reaction R05772: Feruloyl-CoA + H2O <=> 4-Hydroxy-3-methoxyphenyl-beta-hydroxypropanoyl-CoA [EC 4.1.2.61]. Catalysed by feruloyl-CoA hydratase/lyase (ferB, K18383).
- 4-Hydroxy-3-methoxyphenyl-beta-hydroxypropanoyl-CoA <=> 4-Hydroxy-3-methoxy-benzaldehyde. Reaction R05773: 4-Hydroxy-3-methoxyphenyl-beta-hydroxypropanoyl-CoA <=> 4-Hydroxy-3-methoxy-benzaldehyde + Acetyl-CoA [EC 4.1.2.61]. Catalysed by feruloyl-CoA hydratase/lyase (ferB, K18383).
- 4-Hydroxy-3-methoxy-benzaldehyde <=> Vanillate. Reaction R05699: 4-Hydroxy-3-methoxy-benzaldehyde + NAD+ + H2O <=> Vanillate + NADH + H+ [EC 1.2.1.67]. Catalysed by vanillin dehydrogenase (vdh, K21802).
- 4-Hydroxy-3-methoxy-benzaldehyde <=> Vanillylamine. Reaction R12622: 4-Hydroxy-3-methoxy-benzaldehyde + L-Alanine <=> Vanillylamine + Pyruvate [EC 2.6.1.119]. Catalysed by vanillin aminotransferase (VAMT, K24276).
- Reaction R06584: Feruloyl-CoA <=> 5-Hydroxyferuloyl-CoA.
- 5-Hydroxyferuloyl-CoA <=> 5-Hydroxyconiferaldehyde. Reaction R06569: 5-Hydroxyferuloyl-CoA + NADPH + H+ <=> 5-Hydroxyconiferaldehyde + CoA + NADP+ [EC 1.2.1.44]. Catalysed by cinnamoyl-CoA reductase (CCR, K09753).
- 5-Hydroxyferuloyl-CoA <=> Sinapoyl-CoA. Reaction R06578: 5-Hydroxyferuloyl-CoA + S-Adenosyl-L-methionine <=> Sinapoyl-CoA + S-Adenosyl-L-homocysteine [EC 2.1.1.104]. Catalysed by caffeoyl-CoA O-methyltransferase (K00588).
- Sinapoyl-CoA <=> Sinapoyl aldehyde. Reaction R02220: Sinapoyl aldehyde + CoA + NADP+ <=> Sinapoyl-CoA + NADPH + H+ [EC 1.2.1.44]. Catalysed by cinnamoyl-CoA reductase (CCR, K09753).
- Ferulate <=> Feruloyl-CoA. Reaction R05744: Ferulate + CoA + ATP <=> Feruloyl-CoA + Products of ATP breakdown [EC 6.2.1.34]. Catalysed by trans-feruloyl-CoA synthase (fcs, K12508).
- Ferulate <=> 5-Hydroxyferulic acid. Reaction R07440: Ferulate + NADPH + H+ + Oxygen <=> 5-Hydroxyferulic acid + NADP+ + H2O [EC 1.14.13.-]. Catalysed by ferulate-5-hydroxylase (CYP84A, F5H, K09755).
- 5-Hydroxyferulic acid <=> Sinapate. Reaction R02379: S-Adenosyl-L-methionine + 5-Hydroxyferulic acid <=> S-Adenosyl-L-homocysteine + Sinapate [EC 2.1.1.68]. Catalysed by caffeic acid 3-O-methyltransferase / acetylserotonin O-methyltransferase / flavone 3'-O-methyltransferase (COMT, K13066).
- Sinapate <=> Sinapoyl-CoA. Reaction R02221: ATP + Sinapate + CoA <=> AMP + Diphosphate + Sinapoyl-CoA [EC 6.2.1.12]. Catalysed by 4-coumarate--CoA ligase (K01904).
- 5-Hydroxyferulic acid <=> 5-Hydroxyferuloyl-CoA. Reaction R06583: 5-Hydroxyferulic acid + CoA + ATP <=> 5-Hydroxyferuloyl-CoA + AMP + Diphosphate [EC 6.2.1.12]. Catalysed by 4-coumarate--CoA ligase (K01904).
- Reaction R07436: p-Coumaroyl-CoA <=> Caffeoyl-CoA [EC 1.14.13.-].
- Reaction R04007: 4-Coumaryl alcohol <=> p-Hydroxyphenyl lignin [EC 1.11.1.21, 1.11.1.7]. Catalysed by peroxidase (K00430); catalase-peroxidase (katG, K03782); peroxiredoxin 6 (PRDX6, K11188).
- 5-O-Caffeoylshikimic acid <=> Caffeate. Reaction R10701: 5-O-Caffeoylshikimic acid + H2O <=> Caffeate + Shikimate [EC 3.1.1.-]. Catalysed by caffeoylshikimate esterase (CSE, K18368).
- Reaction R02596: Coniferyl alcohol <=> Guaiacyl lignin [EC 1.11.1.21, 1.11.1.7]. Catalysed by peroxidase (K00430); catalase-peroxidase (katG, K03782); peroxiredoxin 6 (PRDX6, K11188).
- Reaction R03919: Sinapyl alcohol <=> Syringyl lignin [EC 1.11.1.21, 1.11.1.7]. Catalysed by peroxidase (K00430); catalase-peroxidase (katG, K03782); peroxiredoxin 6 (PRDX6, K11188).
- cis-Aconitate <=> Itaconate. Reaction R02243: cis-Aconitate <=> Itaconate + CO2 [EC 4.1.1.6]. Catalysed by aconitate decarboxylase (IRG1, K17724).
- Itaconate <=> Itaconyl-CoA. Reaction R02404: ATP + Itaconate + CoA <=> ADP + Orthophosphate + Itaconyl-CoA [EC 6.2.1.5]. Catalysed by succinyl-CoA synthetase alpha subunit (sucD, K01902); succinyl-CoA synthetase beta subunit (sucC, K01903).
- Itaconate <=> Itaconyl-CoA. Reaction R02407: Succinyl-CoA + Itaconate <=> Succinate + Itaconyl-CoA [EC 2.8.3.-]. Catalysed by itaconate CoA-transferase (ict-Y, K18288); itaconate CoA-transferase (ict-P, K18289).
- Reaction R11750: Itaconate <=> 2-Hydroxyparaconate. Catalysed by itaconate hydroxylase (CYP3, K22005).
- Citrate <=> beta-Citryl-L-glutamate. Reaction R10677: ATP + Citrate + L-Glutamate <=> ADP + Orthophosphate + beta-Citryl-L-glutamate [EC 6.3.1.17]. Catalysed by beta-citrylglutamate/N-acetylaspartylglutamate synthase (RIMKLB, NAAGS-I, K18310).
- 2-Oxoadipate <=> 2-Aminomuconate. Reaction R01937: 2-Oxoadipate + Ammonia + NAD+ <=> 2-Aminomuconate + NADH + H+ + H2O [EC 1.5.1.-].
- 2-Aminomuconate <=> gamma-Oxalocrotonate. Reaction R03887: 2-Aminomuconate + H2O <=> gamma-Oxalocrotonate + Ammonia [EC 3.5.99.5]. Catalysed by 2-aminomuconate deaminase (amnD, K15067).
- 2-Oxoadipate <=> 2-Aminomuconate. Reaction R01938: 2-Oxoadipate + Ammonia + NADP+ <=> 2-Aminomuconate + NADPH + H+ + H2O [EC 1.5.1.-].
- 2-Oxosuberate <=> 7-Oxoheptanoic acid. Reaction R08328: 2-Oxosuberate <=> 7-Oxoheptanoic acid + CO2.
- Reaction R10397: 7-Oxoheptanoic acid <=> 7-Mercaptoheptanoic acid.
- 7-Mercaptoheptanoic acid <=> 7-Mercaptoheptanoylthreonine. Reaction R08323: 7-Mercaptoheptanoic acid + L-Threonine + ATP <=> 7-Mercaptoheptanoylthreonine + ADP + Orthophosphate.
- 7-Mercaptoheptanoylthreonine <=> Coenzyme B. Reaction R08217: 7-Mercaptoheptanoylthreonine + ATP <=> Coenzyme B + ADP [EC 2.7.1.-].
- Reaction R10480: Versicolorin B <=> Dihydrodemethylsterigmatocystin. Catalysed by sterigmatocystin biosynthesis cytochrome P450 monooxygenase (AFLN, STCS, K24438); NADPH-dependent reductase (AFLM, K24856); oxidoreductase AflX (AFLX, K24857); oxidoreductase AflY (AFLY, K24858).
- Dihydrodemethylsterigmatocystin <=> Dihydrosterigmatocystin. Reaction R10403: S-Adenosyl-L-methionine + Dihydrodemethylsterigmatocystin <=> S-Adenosyl-L-homocysteine + Dihydrosterigmatocystin [EC 2.1.1.109]. Catalysed by demethylsterigmatocystin 6-O-methyltransferase (OMTB, dmtA, K17649).
- Dihydrosterigmatocystin <=> Dihydro-O-methylsterigmatocystin. Reaction R10307: S-Adenosyl-L-methionine + Dihydrosterigmatocystin <=> S-Adenosyl-L-homocysteine + Dihydro-O-methylsterigmatocystin [EC 2.1.1.110]. Catalysed by sterigmatocystin 8-O-methyltransferase (OMTA, K17650).
- Dihydro-O-methylsterigmatocystin <=> Aflatoxin B2. Reaction R10320: Dihydro-O-methylsterigmatocystin + 2 [Reduced NADPH---hemoprotein reductase] + 2 Oxygen <=> Aflatoxin B2 + 2 [Oxidized NADPH---hemoprotein reductase] + H2O + Methanol + CO2 [EC 1.14.14.117, 1.14.13.175]. Catalysed by aflatoxin B synthase (ORDA, CYP64A, K17651).
- Reaction R10482: Dihydro-O-methylsterigmatocystin <=> Aflatoxin G2.
- Reaction R10483: O-Methylsterigmatocystin <=> Aflatoxin G1.
- Reaction R01662: 3-Phospho-D-glyceroyl phosphate <=> 2,3-Bisphospho-D-glycerate [EC 5.4.2.4]. Catalysed by bisphosphoglycerate/phosphoglycerate mutase (BPGM, K01837).
- 2,3-Bisphospho-D-glycerate <=> 3-Phospho-D-glycerate. Reaction R01516: 2,3-Bisphospho-D-glycerate + Protein histidine <=> 3-Phospho-D-glycerate + Protein N(tau)-phospho-L-histidine [EC 5.4.2.11]. Catalysed by bisphosphoglycerate/phosphoglycerate mutase (BPGM, K01837).
- 2,3-Bisphospho-D-glycerate <=> 2-Phospho-D-glycerate. Reaction R09532: 2,3-Bisphospho-D-glycerate + H2O <=> 2-Phospho-D-glycerate + Orthophosphate [EC 3.1.3.80]. Catalysed by multiple inositol-polyphosphate phosphatase / 2,3-bisphosphoglycerate 3-phosphatase (MINPP1, K03103).
- Glycerone phosphate <=> Methylglyoxal. Reaction R01016: Glycerone phosphate <=> Methylglyoxal + Orthophosphate [EC 4.2.3.3]. Catalysed by methylglyoxal synthase (mgsA, K01734).
- Glycerone phosphate <=> 2-Deoxy-5-keto-D-gluconic acid 6-phosphate. Reaction R05378: 2-Deoxy-5-keto-D-gluconic acid 6-phosphate <=> 3-Oxopropanoate + Glycerone phosphate [EC 4.1.2.29]. Catalysed by 6-phospho-5-dehydro-2-deoxy-D-gluconate aldolase (iolJ, K03339).
- 2-Deoxy-5-keto-D-gluconic acid 6-phosphate <=> 2-Deoxy-5-keto-D-gluconic acid. Reaction R05661: 2-Deoxy-5-keto-D-gluconic acid + ATP <=> 2-Deoxy-5-keto-D-gluconic acid 6-phosphate + ADP [EC 2.7.1.92]. Catalysed by 5-dehydro-2-deoxygluconokinase (iolC, K03338).
- D-Fructose 1,6-bisphosphate <=> 6-Deoxy-5-ketofructose 1-phosphate. Reaction R10049: Methylglyoxal + D-Fructose 1,6-bisphosphate <=> D-Glyceraldehyde 3-phosphate + 6-Deoxy-5-ketofructose 1-phosphate [EC 2.2.1.11]. Catalysed by fructose-bisphosphate aldolase / 6-deoxy-5-ketofructose 1-phosphate synthase (K16305).
- 6-Deoxy-5-ketofructose 1-phosphate <=> 2-Amino-3,7-dideoxy-D-threo-hept-6-ulosonic acid. Reaction R08568: L-Aspartate 4-semialdehyde + 6-Deoxy-5-ketofructose 1-phosphate <=> 2-Amino-3,7-dideoxy-D-threo-hept-6-ulosonic acid + Hydroxypyruvaldehyde phosphate [EC 2.2.1.10]. Catalysed by fructose-bisphosphate aldolase / 2-amino-3,7-dideoxy-D-threo-hept-6-ulosonate synthase (K16306).
- 2-Amino-3,7-dideoxy-D-threo-hept-6-ulosonic acid <=> 3-Dehydroquinate. Reaction R08569: 2-Amino-3,7-dideoxy-D-threo-hept-6-ulosonic acid + H2O + NAD+ <=> 3-Dehydroquinate + Ammonia + NADH + H+ [EC 1.4.1.24]. Catalysed by 3-dehydroquinate synthase II (K11646).
- D-Fructose 6-phosphate <=> D-Fructose 1,6-bisphosphate. Reaction R00764: Diphosphate + D-Fructose 6-phosphate <=> Orthophosphate + D-Fructose 1,6-bisphosphate [EC 2.7.1.90]. Catalysed by diphosphate-dependent phosphofructokinase (pfp, PFP, K00895); ATP-dependent phosphofructokinase / diphosphate-dependent phosphofructokinase (pfk, pfp, K21071).
- D-Ribose 5-phosphate <=> 5-Phosphoribosylamine. Reaction R01053: ATP + D-Ribose 5-phosphate + Ammonia <=> ADP + Orthophosphate + 5-Phosphoribosylamine [EC 6.3.4.7]. Enzyme: ribose-5-phosphate---ammonia ligase.
- D-Ribulose 5-phosphate <=> D-Ribitol 5-phosphate. Reaction R01524: D-Ribitol 5-phosphate + NAD+ <=> D-Ribulose 5-phosphate + NADH + H+ [EC 1.1.1.137]. Catalysed by ribulose-5-phosphate 2-dehydrogenase (K21680).
- D-Ribulose 5-phosphate <=> D-Ribitol 5-phosphate. Reaction R01525: D-Ribitol 5-phosphate + NADP+ <=> D-Ribulose 5-phosphate + NADPH + H+ [EC 1.1.1.137, 1.1.1.405]. Catalysed by ribitol-5-phosphate 2-dehydrogenase (NADP+) (tarJ, K05352); ribulose-5-phosphate 2-dehydrogenase (K21680); ribitol-5-phosphate 2-dehydrogenase (NADP+) / D-ribitol-5-phosphate cytidylyltransferase (bcs1, K21681).
